A Functional Screen in Human Cells Identifies UBF2 as an RNA Polymerase II Transcription Factor That Enhances the Beta-Catenin Signaling Pathway
A Functional Screen in Human Cells Identifies UBF2 as an RNA Polymerase II Transcription Factor That Enhances the β-Catenin Signaling Pathway. Dorre A. Grueneberg, et al. Mol Cell Biol. 2003 Jun;23(11):3936-3950. PMC155208, F1a

(A) Overview of strategy and process for a mammalian functional screen. Six tandem copies of a LEF/TCF response element (6× CCTTTGATC) were positioned upstream of an IL-2 minimal promoter to drive expression of the reporter GFP gene. The reporter construct was transfected into HT1080 human fibrosarcoma cells, and a stable cell line (REP) was selected. The REP cell lines were further modified by transfection with an expression vector encoding LEF-1 followed by selection of a stable cell line (REP-LEF). The reporter gene is inactive in REP and REP-LEF cells. The REP-LEF cells were used to screen a plasmid-based cDNA library prepared from human tumor cells, GFP-expressing cells were selected by FACS. (B) Reporter gene evaluation by transient transfection with test plasmids. HT1080 cells were cotransfected with the wt reporter gene (wt 6×TCF-IL-2-GFP) (bars 1 to 14) or a reporter gene with mutations in the LEF/TCF binding site (mu 6×TCF-IL-2-GFP) (bars 7a to 10a) and either an empty expression vector (Control Vector) (bars 1, 7, 11, and 7a) or an expression vector encoding β-catenin (wt β-catenin) (bars 2, 8, 12, and 8a), an activated mutant form of β-catenin (ΔN89β-catenin) (bars 3, 9, 13, and 9a), Wnt-1 (bars 4, 10, 14, and 10a), LEF-1 (bar 5), or TCF-4 (bar 6). Bars 1 to 6, cells transfected with the indicated individual expression vectors; bars 7 to 10 and 7a to 10a, cells transfected with the indicated expression vectors along with a LEF-1 expression vector; bars 11 to 14, cells transfected with the indicated expression vectors along with a TCF-4 expression vector. Forty-eight hours after transfection, the fluorescence level of GFP-expressing cells was determined by FACS. The error bars indicate standard deviations. (C) Confirmation of protein expression. Protein extracts were prepared from the transfected cells evaluated in panel B and analyzed by Western immunoblotting with an antibody directed against the HA epitope tag encoded at the amino terminus of each protein. LEF-1 comigrates with a background band. (D) Evaluation of the REP cell line, containing a stable integration of the reporter gene, with test vectors. REP cells were transfected with either an empty expression vector (Control Vector) (bars 1, 7, and 11) or expression vectors encoding wt β-catenin (bars 2, 8, and 12), an activated mutant form of β-catenin (ΔN89 β-catenin) (bars 3, 9, and 13), Wnt-1 (bars 4, 10, and 14), LEF-1 (bar 5), or TCF-4 (bar 6). Bars 1 to 6, cells transfected with the indicated individual expression vectors; bars 7 to 10, cells transfected with the indicated expression vectors along with a LEF-1 expression vector; bars 11 to 14, cells transfected with the indicated expression vectors along with a TCF-4 expression vector. Forty-eight hours after transfection, the fluorescence level of GFP-expressing cells was determined by FACS.

Text mining of the figure suggests these Homo sapiens genes: IL2, CTNNB1, LEF1
